Pathway figure: Impact on cholesterol goal achievement and predicted cardiovascular risk by the addition of ezetimibe and bempedoic acid on top of statins: a simulation from the SANTORINI study
Paper: Potential impact on cholesterol goal achievement and predicted cardiovascular risk by the addition of ezetimibe and bempedoic acid on top of statins: a simulation from the SANTORINI study. Kausik K. Ray, et al. Am J Prev Cardiol. 2026 Jun;27(NA). PMC13261243, F2

Caption: Simulation algorithm in the LLT pathway
